Organism: Homo sapiens
Source: HGNC, mainclass

Members (24):
TUBA1A, TUBA1B, TUBA1C, TUBA3C, TUBA3D, TUBA3E, TUBA4A, TUBA4B, TUBA8, TUBAL3, TUBB, TUBB1, TUBB2A, TUBB2B, TUBB3, TUBB4A, TUBB4B, TUBB6, TUBB8, TUBB8B, TUBD1, TUBE1, TUBG1, TUBG2

Category: Tubulins